Kinetic measurements of one enzymatic reaction
Homo sapiens: non-specific serine/threonine protein kinase (EC 2.7.11.1).
  forward direction; rate law Michaelis-Menten; recombinant; pH 7.5, 30 °C; Vmax 4.5e-06 mol s^-1 g^-1, concentration(ATP) 0.0001 M, Km(Lys-Lys-Lys-Asn-Arg-Thr-Leu-Ser-Val-Ala) 0.000185 M, concentration(unknown compound) 3.333e-09 M s^-1

Reaction: ATP + Lys-Lys-Lys-Asn-Arg-Thr-Leu-Ser-Val-Ala <-> ADP + Lys-Lys-Lys-Asn-Arg-Thr-Leu-Ser-phosphate-Val-Ala (SABIO-RK)